CSF2: innate immunity interactions
Curated in InnateDB. Organism: Homo sapiens.

- CSF2 interacts with CREM (transcriptional regulation; CSF2 dna). electrophoretic mobility supershift assay, thymus, PMID 9545284
- CSF2 interacts with HNRNPA0 (physical association; CSF2 rna). affinity chromatography technology, epithelial cell, cervical cancer cell line, PMID 12565831
- CSF2 interacts with HNRNPA1 (physical association; CSF2 rna). affinity chromatography technology, epithelial cell, cervical cancer cell line, PMID 12565831
- CSF2 interacts with HNRNPA2B1 (physical association; CSF2 rna). affinity chromatography technology, epithelial cell, cervical cancer cell line, PMID 12565831
- CSF2 interacts with ILF2 (physical association; CSF2 rna). affinity chromatography technology, epithelial cell, cervical cancer cell line, PMID 12565831
- CSF2 interacts with ILF3 (physical association; CSF2 rna). affinity chromatography technology, epithelial cell, cervical cancer cell line, PMID 12565831
- CSF2 interacts with JUN (transcriptional regulation; CSF2 dna). electrophoretic mobility supershift assay, T cell, T-lymphocyte cell line, PMID 9190901
- CSF2 interacts with NFATC1 (physical association; CSF2 dna). chromatin immunoprecipitation assay, T cell, T-lymphocyte cell line, PMID 16498406
- CSF2 interacts with PABPC1 (physical association; CSF2 rna). affinity chromatography technology, epithelial cell, cervical cancer cell line, PMID 12565831
- CSF2 interacts with POU2F1 (physical association; CSF2 dna). chromatin immunoprecipitation assay, T cell, T-lymphocyte cell line, PMID 16498406
- CSF2 interacts with RELA (physical association; CSF2 dna). chromatin immunoprecipitation assay, epithelial cell of lung, lung adenocarcinoma cell line, PMID 18230685
- CSF2 interacts with RELA (transcriptional regulation; CSF2 dna). electrophoretic mobility supershift assay, T cell, T-lymphocyte cell line, PMID 9190901
- CSF2 interacts with SYNCRIP (physical association; CSF2 rna). affinity chromatography technology, epithelial cell, cervical cancer cell line, PMID 12565831
- CSF2 physically interacts with HMGA1 (physical interaction; CSF2 dna). electrophoretic mobility supershift assay, PMID 8934574
- CSF2 physically interacts with NR3C1 (physical interaction; CSF2 dna). electrophoretic mobility shift assay, PMID 11509589
- CSF2 physically interacts with REL (physical interaction; CSF2 dna). electrophoretic mobility supershift assay, T cell, T-lymphocyte cell line, PMID 8934574
- CSF2 physically interacts with RELA (physical interaction; CSF2 dna). electrophoretic mobility supershift assay, T cell, T-lymphocyte cell line, PMID 8934574
- CSF2RA interacts with CSF2 (physical association; CSF2 rna). experimental interaction detection, PMID 2555171; biochemical, PMID 7957082; saturation binding, fibroblast, kidney, PMID 10572088
- Complex of 3 interactors (physical association; CSF2 dna). electrophoretic mobility supershift assay, T cell, T-lymphocyte cell line, PMID 8934574
- Complex of 3 interactors (physical association; CSF2 rna). x-ray crystallography, PMID 18692472; saturation binding, myeloblast, promyelocytic leukemia cell line, PMID 10572088
- ELAVL1 interacts with CSF2 (physical association; CSF2 rna). anti bait coimmunoprecipitation, T cell, peripheral blood mononuclear cell, PMID 17082615
- FOS interacts with CSF2 (physical association; CSF2 dna). electrophoretic mobility supershift assay, epithelial cell, glioblastoma cell line, PMID 9862439
- FOS interacts with CSF2 (transcriptional regulation; CSF2 dna). electrophoretic mobility supershift assay, T cell, T-lymphocyte cell line, PMID 9190901
- HNRNPC interacts with CSF2 (physical association; CSF2 rna). anti bait coimmunoprecipitation, eosinophilic myeloblast, peripheral blood, PMID 16273101
- HNRNPD interacts with CSF2 (physical association; CSF2 rna). anti bait coimmunoprecipitation, eosinophilic myeloblast, peripheral blood, PMID 16273101; anti bait coimmunoprecipitation, T cell, peripheral blood mononuclear cell, PMID 17082615
- NFKB1 interacts with CSF2 (transcriptional regulation; CSF2 dna). electrophoretic mobility supershift assay, T cell, T-lymphocyte cell line, PMID 9190901
- PRG2 interacts with CSF2 (physical association; CSF2 rna). cosedimentation in solution, eosinophil, PMID 7727786
- RUNX1 interacts with CSF2 (physical association; CSF2 dna). chromatin immunoprecipitation assay, T cell, T-lymphocyte cell line, PMID 20506188
- SDC2 interacts with CSF2 (physical association; CSF2 rna). ion exchange chromatography, osteoblast cell line, PMID 10734053
- SMARCA4 interacts with CSF2 (physical association; CSF2 dna). chromatin immunoprecipitation assay, T cell, T-lymphocyte cell line, PMID 20506188
- SMARCB1 interacts with CSF2 (physical association; CSF2 dna). chromatin immunoprecipitation assay, T cell, T-lymphocyte cell line, PMID 20506188